# Pparg (peroxisome proliferator activated receptor gamma)

Organism: Mus musculus
Source: TRRUST v2
Content: regulatory links found by sentence-based text mining and checked by hand

Activated targets (18):
- Angptl4 (angiopoietin-like 4): PMID 15190076, 19934321, 14570927
- Cav1 (caveolin 1, caveolae protein): PMID 20368353
- Cidea (cell death-inducing DNA fragmentation factor, alpha subunit-like effector A): PMID 17462989
- Fabp4 (fatty acid binding protein 4, adipocyte): PMID 17541509, 20194623, 21047783
- Gys2 (glycogen synthase 2): PMID 17437057
- Hgf (hepatocyte growth factor): PMID 11292834
- Hmox1 (heme oxygenase 1): PMID 12006176
- Ldaf1 (lipid droplet assembly factor 1): PMID 15589683
- Muc1 (mucin 1, transmembrane): PMID 15572671
- Paqr7 (progestin and adipoQ receptor family member VII): PMID 15589683
- Plin2 (perilipin 2): PMID 19383873
- Plin5 (perilipin 5): PMID 20643096
- Scnn1g (sodium channel, nonvoltage-gated 1 gamma): PMID 16007095
- Slc27a1 (solute carrier family 27 (fatty acid transporter), member 1): PMID 9933587
- Sorbs1 (sorbin and SH3 domain containing 1): PMID 10734046, 9843961
- Trp53 (transformation related protein 53): PMID 14960510
- Ucp2 (uncoupling protein 2 (mitochondrial, proton carrier)): PMID 11150307, 20360005
- Ucp3 (uncoupling protein 3 (mitochondrial, proton carrier)): PMID 20360005

Repressed targets (10):
- Ccnd1 (cyclin D1): PMID 14764597
- Cops5 (COP9 signalosome subunit 5): PMID 18593980
- Csf1 (colony stimulating factor 1 (macrophage)): PMID 18566389
- Egr1 (early growth response 1): PMID 12468449
- Ifng (interferon gamma): PMID 15187132
- Il2 (interleukin 2): PMID 15284281, 16611855
- Il4 (interleukin 4): PMID 14573767
- Insr (insulin receptor): PMID 18310298
- Maf (MAF bZIP transcription factor): PMID 14521912
- Ptgs2 (prostaglandin-endoperoxide synthase 2): PMID 17186945

Targets reported both ways (1):
- Retn (resistin): PMID 20360975, 12437985, 19126543

Targets, direction not stated (21):
- Adipoq (adiponectin, C1Q and collagen domain containing): PMID 20007851, 25896661
- Atp2a2 (ATPase, Ca++ transporting, cardiac muscle, slow twitch 2): PMID 22240811
- C1qtnf3 (C1q and tumor necrosis factor related protein 3): PMID 15157741
- Cat (catalase): PMID 20075562
- Cidec (cell death-inducing DFFA-like effector c): PMID 18845124
- Csf2 (colony stimulating factor 2 (granulocyte-macrophage)): PMID 18566389
- Dbi (diazepam binding inhibitor): PMID 12015306
- Fgf1 (fibroblast growth factor 1): PMID 22522926
- Gck (glucokinase): PMID 11872666
- Klf5 (Kruppel-like transcription factor 5): PMID 16102021
- Lipe (lipase E, hormone sensitive type): PMID 17134676
- Mstn (myostatin): PMID 18334608
- Pcx (pyruvate carboxylase): PMID 15917242
- Pdx1 (pancreatic and duodenal homeobox 1): PMID 18718916
- Plin1 (perilipin 1): PMID 15111493
- Plin4 (perilipin 4): PMID 15111493
- Scarb1 (scavenger receptor class B, member 1): PMID 14752028
- Serpine1 (serine (or cysteine) peptidase inhibitor, clade E, member 1): PMID 16843437
- Slc2a2 (solute carrier family 2 (facilitated glucose transporter), member 2): PMID 15886523
- Sod2 (superoxide dismutase 2, mitochondrial): PMID 17678635
- Ucp1 (uncoupling protein 1 (mitochondrial, proton carrier)): PMID 9529258
